Relations of Homo sapiens NT5C1A in HumanCyc, through Pathway Commons
These relations were computed from reaction records, so a cited paper may support only one of the underlying steps.

NT5C1A catalyses a step that follows the step catalysed by AACS [PMID 8967393, 11133996]; AARS1 [PMID 8967393, 11133996]; AARS2 [PMID 8967393, 11133996]; ACSBG1 [PMID 8967393, 11133996]; ACSBG2 [PMID 8967393, 11133996]; ACSF3 [PMID 8967393, 11133996, 21846720]; ACSL1 [PMID 8967393, 10548543, 11133996]; ACSL3 [PMID 8967393, 11133996]; ACSL6 [PMID 8967393, 11133996, 15655248]; ACSM1 [PMID 8967393, 10434065, 11133996, 11470804]; ACSM3 [PMID 8967393, 11133996]; ACSM4 [PMID 8967393, 11133996]; ACSM5 [PMID 8967393, 11133996]; ACSM6 [PMID 8967393, 11133996]; ACSS1 [PMID 8967393, 11133996]; ACSS2 [PMID 8967393, 10843999, 11133996]; ACSS3 [PMID 8967393, 11133996]; ADPGK [PMID 8967393, 11133996]; ADPRM [PMID 8967393, 11133996]; ADSL [PMID 8967393, 11133996, 16973378]; APRT [PMID 7056730, 8967393, 11133996]; ASNS [PMID 2564390, 8967393, 11133996]; ASS1 [PMID 518841, 6766737, 8967393, 11133996]; BPNT1 [PMID 8967393, 10224133, 11133996]; BPNT2 [PMID 8967393, 11133996, 21549350].
NT5C1A catalyses a step that follows the step catalysed by CARS1 [PMID 8967393, 11133996]; CARS2 [PMID 8967393, 11133996]; CTU1 [PMID 8967393, 11133996, 19151091]; CTU2 [PMID 8967393, 11133996, 19151091]; DARS1 [PMID 8967393, 11133996]; DARS2 [PMID 8967393, 11133996]; EARS2 [PMID 8967393, 11133996]; ENPP1 [PMID 8967393, 11133996]; ENPP3 [PMID 8967393, 11133996]; ENTPD1 [PMID 8529670, 8955160, 8967393, 11133996]; ENTPD3 [PMID 8967393, 11133996]; ENTPD8 [PMID 8967393, 11133996]; EPRS1 [PMID 1556743, 1988429, 2227938, 3290852, 8188258, 8967393 and 1 more]; FARS2 [PMID 8967393, 11133996]; FARSA [PMID 8967393, 11133996]; FARSB [PMID 8967393, 11133996]; FHIT [PMID 8967393, 11133996]; GARS1 [PMID 8967393, 11133996]; GMPS [PMID 8089153, 8967393, 11133996]; GPHN [PMID 8967393, 11095995, 11133996]; HARS1 [PMID 8967393, 11133996]; HARS2 [PMID 8967393, 11133996]; IARS1 [PMID 8967393, 11133996]; IARS2 [PMID 8967393, 11133996]; KARS1 [PMID 8967393, 11133996].
NT5C1A catalyses a step that follows the step catalysed by LARS1 [PMID 8967393, 11133996]; LARS2 [PMID 8967393, 11133996]; MARS1 [PMID 8967393, 11133996]; MARS2 [PMID 8967393, 11133996]; NADSYN1 [PMID 8967393, 11133996, 12547821]; NARS1 [PMID 8967393, 11133996]; NARS2 [PMID 8967393, 11133996]; NUDT5 [PMID 8967393, 11133996]; NUDT9 [PMID 8967393, 11133996]; PARS2 [PMID 8967393, 11133996]; PPCS [PMID 8967393, 11133996, 11923312]; PRPS1 [PMID 8253776, 8967393, 11133996]; PRPS1L1 [PMID 8967393, 11133996]; PRPS2 [PMID 8253776, 8967393, 11133996]; QARS1 [PMID 8967393, 11133996]; RARS1 [PMID 8967393, 11133996]; RARS2 [PMID 8967393, 11133996]; SARS1 [PMID 8967393, 11133996]; SARS2 [PMID 8967393, 11133996]; SEPHS1 [PMID 8967393, 11133996]; SEPHS2 [PMID 8967393, 11133996]; SLC27A2 [PMID 8967393, 10198260, 11133996, 21683154]; SLC27A4 [PMID 8967393, 11133996, 15653672]; SLC27A5 [PMID 8967393, 11133996]; TARS1 [PMID 8967393, 11133996].
NT5C1A catalyses a step that follows the step catalysed by TARS2 [PMID 8967393, 11133996]; TARS3 [PMID 8967393, 11133996]; TKFC [PMID 4688871, 8967393, 11133996]; TPK1 [PMID 8967393, 11133996]; TRPM2 [PMID 8967393, 11133996]; VARS1 [PMID 8967393, 11133996]; VARS2 [PMID 8967393, 11133996]; WARS1 [PMID 8967393, 11133996]; WARS2 [PMID 8967393, 11133996]; YARS1 [PMID 8967393, 11133996]; YARS2 [PMID 8967393, 11133996].
NT5C1A controls consumption of nucleoside 5'-monophosphate.
NT5C1A controls production of ribonucleoside.